EC 1.8.5.7: glutathionyl-hydroquinone reductase (BRENDA)
Reaction: glutathione + 2-(glutathione-S-yl)-hydroquinone = glutathione disulfide + hydroquinone
Class: Oxidoreductases > Acting on a sulfur group of donors > With a quinone or similar compound as acceptor
Synonyms: ECM4, GHR1, glutathionyl-hydroquinone lyase, glutathionyl-hydroquinone reductase, pcpF, yqjG
MetaCyc pathways: pentachlorophenol degradation

Protein in Sphingobium chlorophenolicum: studied in [Xun 2010, Lam 2012, Huang 2008]
Natural substrates and products in Sphingobium chlorophenolicum: glutathione + 2-(glutathione-S-yl)-hydroquinone -> glutathione disulfide + hydroquinone [Xun 2010]; PcpF catalyzes glutathione-dependent reduction of glutathionyl-trichloro-p-hydroquinone via a Ping Pong mechanism. First, PcpF reacts with glutathionyl-trichloro-p-hydroquinone to release trichloro-p-hydroquinone and forms a disulfide bond between its Cys53 residue and the glutathione moiety. Then, a glutathione comes in to regenerate PcpF and release glutathione disulfide [Xun 2010]
Substrates and products in Sphingobium chlorophenolicum: 2-mercaptoethanol + 2-(glutathione-S-yl)-trichloro-p-hydroquinone -> glutathionyl 2-mercaptoethanyl disulfide + trichloro-p-hydroquinone [Xun 2010]; dithiothreitol + 2-(glutathione-S-yl)-trichloro-p-hydroquinone -> glutathionyl dithiothreityl disulfide + trichloro-p-hydroquinone [Xun 2010]; glutathione + 2-(glutathione-S-yl)-trichloro-p-hydroquinone -> glutathione disulfide + trichloro-p-hydroquinone [Xun 2010, Huang 2008]; glutathione + 3-(glutathione-S-yl)-2,6-dichloro-p-hydroquinone -> glutathione disulfide + 2,6-dichloro-p-hydroquinone [Xun 2010, Huang 2008]; L-cysteine + 2-(glutathione-S-yl)-trichloro-p-hydroquinone -> glutathionyl cysteinyl disulfide + trichloro-p-hydroquinone [Xun 2010]; glutathione + 2-(glutathione-S-yl)-hydroquinone -> glutathione disulfide + hydroquinone [Lam 2012, Huang 2008]; glutathione + 2-(glutathione-S-yl)-hydroxy-p-hydroquinone -> glutathione disulfide + hydroxy-p-hydroquinone [Lam 2012]; glutathione + 2-(glutathione-S-yl)-menadiol -> glutathione disulfide + menadione [Lam 2012]; glutathione + 2-(glutathione-S-yl)-methyl-p-hydroquinone -> glutathione disulfide + methyl-p-hydroquinone [Lam 2012]; several benzoquinones spontaneously react with glutathione to form glutathionyl-hydroquinones via Michael addition. The enzyme reduces the glutathionyl-hydroquinones to the corresponding hydroquinones. The spontaneous and enzymatic reactions lead to the reduction of benzoquinones to hydroquinones with the concomitant oxidation of glutathione to glutathione disulfide. The enzyme does not use glutathionyl-benzoquinones or other thiol-hydroquinones, for example, S-cysteinylhydroquinone, as substrates. Hydrophobic, bulky substrates, such as glutathionyl-menadiol, are preferred [Lam 2012]
KM in Sphingobium chlorophenolicum: 0.0044 mM for 2-(glutathione-S-yl)-trichloro-p-hydroquinone (pH 6.5, 30°C) [Xun 2010]; 0.26 mM for dithiothreitol (pH 6.5, 30°C) [Xun 2010]; 0.93 mM for 2-mercaptoethanol (pH 6.5, 30°C) [Xun 2010]; 1.3 mM for glutathione (pH 6.5, 30°C) [Xun 2010]; 1.97 mM for L-cysteine (pH 6.5, 30°C) [Xun 2010]; 0.0034 mM for 2-(glutathione-S-yl)-menadiol (pH 8.0, 23°C) [Lam 2012]; 0.034 mM for 2-(glutathione-S-yl)-methyl-p-hydroquinone (pH 8.0, 23°C) [Lam 2012]; 0.13 mM for 2-(glutathione-S-yl)-hydroxy-p-hydroquinone (pH 8.0, 23°C) [Lam 2012]; 0.43 mM for 2-(glutathione-S-yl)-hydroquinone (pH 8.0, 23°C) [Lam 2012]; 1.2 mM for glutathione (pH 8.0, 23°C) [Lam 2012]
kcat in Sphingobium chlorophenolicum: 0.37 s-1 for L-cysteine (pH 6.5, 30°C) [Xun 2010]; 0.89 s-1 for dithiothreitol (pH 6.5, 30°C) [Xun 2010]; 1.09 s-1 for 2-mercaptoethanol (pH 6.5, 30°C) [Xun 2010]; 2.08 s-1 for glutathione (pH 6.5, 30°C) [Xun 2010]; 4.6 s-1 for 2-(glutathione-S-yl)-menadiol (pH 8.0, 23°C) [Lam 2012]; 11 s-1 for 2-(glutathione-S-yl)-hydroquinone (pH 8.0, 23°C) [Lam 2012]; 14 s-1 for glutathione (pH 8.0, 23°C) [Lam 2012]; 14 s-1 for 2-(glutathione-S-yl)-methyl-p-hydroquinone (pH 8.0, 23°C) [Lam 2012]; 19 s-1 for 2-(glutathione-S-yl)-hydroxy-p-hydroquinone (pH 8.0, 23°C) [Lam 2012]
kcat/KM in Sphingobium chlorophenolicum: 0.19 mM-1 s-1 for L-cysteine (pH 6.5, 30°C) [Xun 2010]; 1.17 mM-1 s-1 for 2-mercaptoethanol (pH 6.5, 30°C) [Xun 2010]; 1.6 mM-1 s-1 for glutathione (pH 6.5, 30°C) [Xun 2010]; 3.43 mM-1 s-1 for dithiothreitol (pH 6.5, 30°C) [Xun 2010]; 12 mM-1 s-1 for glutathione (pH 8.0, 23°C) [Lam 2012]; 15 mM-1 s-1 for 2-(glutathione-S-yl)-hydroxy-p-hydroquinone (pH 8.0, 23°C) [Lam 2012]; 26 mM-1 s-1 for 2-(glutathione-S-yl)-hydroquinone (pH 8.0, 23°C) [Lam 2012]; 410 mM-1 s-1 for 2-(glutathione-S-yl)-methyl-p-hydroquinone (pH 8.0, 23°C) [Lam 2012]; 1400 mM-1 s-1 for 2-(glutathione-S-yl)-menadiol (pH 8.0, 23°C) [Lam 2012]
Function in Sphingobium chlorophenolicum: physiological function (the disruption of PcpF in makes the mutant lose the glutathionyl-hydroquinone lyase activities in the cell extracts. The mutant becomes more sensitive to pentachlorophenol toxicity and has a significantly decreased pentachlorophenol degradation rate) [Huang 2008]
Source tissue in Sphingobium chlorophenolicum: enzyme is constitutively expressed [Huang 2008]
Subunits in Sphingobium chlorophenolicum: dimer (2 * 36900, calculated) [Xun 2010]
Molecular weight in Sphingobium chlorophenolicum: 36900 Da [Xun 2010]; 65000 Da (gel filtration) [Xun 2010]
Cloning in Sphingobium chlorophenolicum: expression in Escherichia coli [Xun 2010]
Names used in Sphingobium chlorophenolicum: pcpF [Xun 2010, Lam 2012]; glutathionyl-hydroquinone lyase [Huang 2008]

Protein in Escherichia coli: yqjG (P42620) [Lam 2012, Green 2012]
Substrates and products in Escherichia coli: glutathione + 2-(glutathione-S-yl)-hydroquinone -> glutathione disulfide + hydroquinone [Lam 2012, Green 2012]; glutathione + 2-(glutathione-S-yl)-hydroxy-p-hydroquinone -> glutathione disulfide + hydroxy-p-hydroquinone [Lam 2012]; glutathione + 2-(glutathione-S-yl)-menadiol -> glutathione disulfide + menadiol [Lam 2012]; glutathione + 2-(glutathione-S-yl)-methyl-p-hydroquinone -> glutathione disulfide + methyl-p-hydroquinone [Lam 2012]; several benzoquinones spontaneously react with glutathione to form glutathionyl-hydroquinones via Michael addition. The enzyme reduces the glutathionyl-hydroquinones to the corresponding hydroquinones. The spontaneous and enzymatic reactions lead to the reduction of benzoquinones to hydroquinones with the concomitant oxidation of glutathione to glutathione disulfide. The enzyme does not use glutathionyl-benzoquinones or other thiol-hydroquinones, for example, S-cysteinylhydroquinone, as substrates. Hydrophobic, bulky substrates, such as glutathionyl-menadiol, are preferred [Lam 2012]
KM in Escherichia coli: 0.004 mM for 2-(glutathione-S-yl)-menadiol (pH 8.0, 23°C) [Lam 2012]; 0.035 mM for 2-(glutathione-S-yl)-hydroxy-p-hydroquinone (pH 8.0, 23°C) [Lam 2012]; 0.07 mM for 2-(glutathione-S-yl)-methyl-p-hydroquinone (pH 8.0, 23°C) [Lam 2012]; 0.39 mM for 2-(glutathione-S-yl)-hydroquinone (pH 8.0, 23°C) [Lam 2012]; 0.84 mM for glutathione (pH 8.0, 23°C) [Lam 2012]; 0.34 mM for 2-(glutathione-S-yl)-hydroquinone (wild-type, pH 7.5, temperature not specified in the publication) [Green 2012]
kcat in Escherichia coli: 4.9 s-1 for 2-(glutathione-S-yl)-menadiol (pH 8.0, 23°C) [Lam 2012]; 7.2 s-1 for 2-(glutathione-S-yl)-hydroxy-p-hydroquinone (pH 8.0, 23°C) [Lam 2012]; 14 s-1 for 2-(glutathione-S-yl)-hydroquinone (pH 8.0, 23°C) [Lam 2012]; 15 s-1 for glutathione (pH 8.0, 23°C) [Lam 2012]; 15 s-1 for 2-(glutathione-S-yl)-methyl-p-hydroquinone (pH 8.0, 23°C) [Lam 2012]
kcat/KM in Escherichia coli: 18 mM-1 s-1 for glutathione (pH 8.0, 23°C) [Lam 2012]; 36 mM-1 s-1 for 2-(glutathione-S-yl)-hydroquinone (pH 8.0, 23°C) [Lam 2012]; 210 mM-1 s-1 for 2-(glutathione-S-yl)-methyl-p-hydroquinone (pH 8.0, 23°C) [Lam 2012]; 210 mM-1 s-1 for 2-(glutathione-S-yl)-hydroxy-p-hydroquinone (pH 8.0, 23°C) [Lam 2012]; 1200 mM-1 s-1 for 2-(glutathione-S-yl)-menadiol (pH 8.0, 23°C) [Lam 2012]
Specific activity in Escherichia coli: 0.16 µmol/min/mg (mutant Y253F, pH 7.5, temperature not specified in the publication) [Green 2012]; 0.19 µmol/min/mg (mutant Y195F, pH 7.5, temperature not specified in the publication) [Green 2012]; 0.4 µmol/min/mg (mutant Y296F, pH 7.5, temperature not specified in the publication) [Green 2012]; 8.65 µmol/min/mg (wild-type, pH 7.5, temperature not specified in the publication) [Green 2012]
Variants in Escherichia coli: C63A (catalytic residue, mutant displays negligible activity) [Green 2012]; Y195F (catalytic residue, mutant displays negligible activity) [Green 2012]; Y253F (catalytic residue, mutant displays negligible activity) [Green 2012]; Y296F (catalytic residue, mutant displays negligible activity) [Green 2012]
Crystal structure in Escherichia coli: binary complex structure with glutathionyl-menadione. The structure reveals a large H-site that could accommodate various substituted hydroquinones and a hydrogen network of three Tyr residues that could provide the proton for reductive deglutathionylation [Green 2012]
Names used in Escherichia coli: yqjG [Lam 2012, Green 2012]; glutathionyl-hydroquinone reductase [Green 2012]

Protein in Populus trichocarpa: studied in [Lallement 2015]
Substrates and products in Populus trichocarpa: glutathione + (glutathione-S-yl)-2-chloro-1,4-benzoquinone -> glutathione disulfide + 2-chloro-1,4-benzoquinone [Lallement 2015]; glutathione + 2'-(glutathione-S-yl)-quercetin -> glutathione disulfide + quercetin [Lallement 2015]; glutathione + 2-(glutathione-S-yl)-1,4-benzoquinone -> glutathione disulfide + 1,4-benzoquinone [Lallement 2015]; glutathione + 2-(glutathione-S-yl)-menadiol -> glutathione disulfide + menadiol [Lallement 2015]; glutathione + 2-(glutathione-S-yl)-menadione -> glutathione disulfide + menadione [Lallement 2015]; glutathione + 2-(glutathione-S-yl)-quercetin <=> glutathione disulfide + quercetin [Lallement 2015]; isoform GHR1 catalyzes the deglutathionylation of both reduced and oxidized glutathionylated quinones, but the enzyme is more catalytically efficient with the reduced forms [Lallement 2015]
KM in Populus trichocarpa: 0.0027 mM for 2-(glutathione-S-yl)-quercetin (wild-type, pH 8.0, 20°C) [Lallement 2015]; 0.003 mM for 2-(glutathione-S-yl)-menadiol (wild-type, pH 8.0, 20°C) [Lallement 2015]; 0.072 mM for (glutathione-S-yl)-2-chloro-1,4-benzoquinone (wild-type, pH 8.0, 20°C) [Lallement 2015]; 0.0926 mM for 2-(glutathione-S-yl)-1,4-benzoquinone (wild-type, pH 8.0, 20°C) [Lallement 2015]; 0.27 mM for 2-(glutathione-S-yl)-menadione (wild-type, pH 8.0, 20°C) [Lallement 2015]
kcat in Populus trichocarpa: 0.013 s-1 for 2-(glutathione-S-yl)-quercetin (wild-type, pH 8.0, 20°C) [Lallement 2015]; 1.62 s-1 for 2-(glutathione-S-yl)-1,4-benzoquinone (wild-type, pH 8.0, 20°C) [Lallement 2015]; 4.75 s-1 for 2-(glutathione-S-yl)-menadione (wild-type, pH 8.0, 20°C) [Lallement 2015]; 7.96 s-1 for (glutathione-S-yl)-2-chloro-1,4-benzoquinone (wild-type, pH 8.0, 20°C) [Lallement 2015]; 9.42 s-1 for 2-(glutathione-S-yl)-menadiol (wild-type, pH 8.0, 20°C) [Lallement 2015]
kcat/KM in Populus trichocarpa: 4.95 mM-1 s-1 for S-glutathionylquercetin (wild-type, pH 8.0, 20°C) [Lallement 2015]; 17.4 mM-1 s-1 for 2-(glutathione-S-yl)-menadione (wild-type, pH 8.0, 20°C) [Lallement 2015]; 17.5 mM-1 s-1 for 2-(glutathione-S-yl)-1,4-benzoquinone (wild-type, pH 8.0, 20°C) [Lallement 2015]; 110.6 mM-1 s-1 for (glutathione-S-yl)-2-chloro-1,4-benzoquinone (wild-type, pH 8.0, 20°C) [Lallement 2015]; 3215 mM-1 s-1 for 2-(glutathione-S-yl)-menadiol (wild-type, pH 8.0, 20°C) [Lallement 2015]
Localisation in Populus trichocarpa: plastid [Lallement 2015]
Source tissue in Populus trichocarpa: primarily expressed in reproductive organs [Lallement 2015]
Variants in Populus trichocarpa: C49A (mutation of catalytic cysteine, loss of activity) [Lallement 2015]; C49S (mutation of catalytic cysteine, loss of activity) [Lallement 2015]
Crystal structure in Populus trichocarpa: structure in complex with glutathione, to 2.5 A resolution. Isoform GHR1 adopts a typical glutathionyl-hydroquinone reductase fold, with a dimerization interface comparable to that of the bacterial and fungal counterparts [Lallement 2015]
Names used in Populus trichocarpa: GHR1 [Lallement 2015]

Protein in Natrialba magadii: Nmag_1170 (D3SS28) [Di Matteo 2019]
Natural substrates and products in Natrialba magadii: gamma-glutamylcysteine + 2-(glutathione-S-yl)-hydroquinone -> gamma-glutamylcysteine glutahione disulfide + hydroquinone [Di Matteo 2019]; glutathione + 2-(glutathione-S-yl)-hydroquinone -> glutathione disulfide + hydroquinone [Di Matteo 2019]
Substrates and products in Natrialba magadii: 1,4-benzoquinone + 2-(glutathione-S-yl)-hydroquinone -> ? [Di Matteo 2019]; gamma-glutamylcysteine + 1-chloro-2,4-dinitrobenzene -> ? [Di Matteo 2019]; gamma-glutamylcysteine + 2-(glutathione-S-yl)-hydroquinone -> gamma-glutamylcysteine glutathione disulfide + hydroquinone [Di Matteo 2019]; gamma-glutamylcysteine + ethacrynic acid -> ? [Di Matteo 2019]; glutathione + 1,4-benzoquinone -> ? [Di Matteo 2019]; glutathione + 2-hydroxyethyldisulfide -> ? [Di Matteo 2019]; glutathione + dehydroascorbic acid -> ? [Di Matteo 2019]; the enzyme shows preference for gamma-glutamyl-cysteine over glutathione as a reducing thiol. The main activity of Xi class GSTs is thought to be the S-glutathionyl-hydroquinone thiol-dependent reduction, which is monitored using benzoquinone as a model substrate [Di Matteo 2019]
Function in Natrialba magadii: evolution (Xi class glutathione transferases (GSTs) are a group, within this large superfamily of enzymes, specifically endowed with glutathione-dependent reductase activity on glutathionyl-hydroquinone. Enzymes belonging to this group are widely distributed in bacteria, fungi, and plants but not in higher eukaryotes. Xi class GSTs are also frequently found in archaea. Multiple alignment analysis of NmGHR in comparison with other Xi class GSTs show that all sequences display several common motifs. All members exhibit a strictly conserved CPWA motif that could play a key role in the binding of GS-(hydro)-quinones. Phylogenetic analysis, members of prokaryotic and eukaryotic Xi class GSTs and their homologous belonging to different GST classes are characterized by the presence of a cysteine residue in the G-site, overview) [Di Matteo 2019]; enzyme NmGHR displays is enriched in negatively charged residues, which are evenly distributed along the surface of the protein, and is characterized by a peculiar distribution of hydrophobic residues. The thiol binding site (G-site) of the enzyme is well suited for hosting gamma-glutamyl-cysteine. Circular dichroism analysis of NmGHR [Di Matteo 2019]
Subunits in Natrialba magadii: x * 38000, recombinant N-terminally His6-tagged enzyme, SDS-PAGE [Di Matteo 2019]; structure analysis of enzyme NmGHR, detailed overview [Di Matteo 2019]
Molecular weight in Natrialba magadii: 77000 Da (recombinant N-terminally His6-tagged enzyme, gel filtration) [Di Matteo 2019]
pH optimum in Natrialba magadii: 6.5-8 (assay at) [Di Matteo 2019]
Temperature optimum in Natrialba magadii: 25-40 °C (assay at) [Di Matteo 2019]
Crystal structure in Natrialba magadii: purified enzyme in apoform, mixing of 0.5 ml of 6.6 mg/ml protein in 50 mM Tris-HCl, pH 7.5, and 3.5 M NaCl, with 0.5 ml of reservoir solution containing 25% w/v PEG 3350, 0.1 M Tris-HCl, pH 8.5, and 0.2 M lithium sulfate, at 21°C, X-ray diffraction structure determination and analysis at 2.61 A resolution, molecular replacement using the structure of monomeric putative GST from Corynebacterium glutamicum (PDB ID 3M1G) as a search model, model building [Di Matteo 2019]
Cloning in Natrialba magadii: gene nmagghr, a single gene, synthesis of a cDNA from the total RNA extracted from Natrialba magadii strain ATCC 43099, sequence comparisons and phylogenetic analysis, recombinant expression of N-terminally His6-tagged enzyme in Escherichia coli [Di Matteo 2019]
Purification in Natrialba magadii: recombinant N-terminally His6-tagged enzyme from Escherichia coli [Di Matteo 2019]
Names used in Natrialba magadii: nmagghr [Di Matteo 2019]; Nmag_1170 [Di Matteo 2019]; NmGHR [Di Matteo 2019]; Xi class glutathione transferase [Di Matteo 2019]; Xi class GST [Di Matteo 2019]

Protein in Saccharomyces cerevisiae: studied in [Lam 2012]; ECM4 (P36156) (cf. EC 1.8.5.1, EC 2.5.1.18) [Schwartz 2016]
Substrates and products in Saccharomyces cerevisiae: glutathione + 2-(glutathione-S-yl)-hydroquinone -> glutathione disulfide + hydroquinone [Lam 2012]; glutathione + 2-(glutathione-S-yl)-hydroxy-p-hydroquinone -> glutathione disulfide + hydroxy-p-hydroquinone [Lam 2012]; glutathione + 2-(glutathione-S-yl)-menadiol -> glutathione disulfide + menadiol [Lam 2012]; glutathione + 2-(glutathione-S-yl)-methyl-p-hydroquinone -> glutathione disulfide + methyl-p-hydroquinone [Lam 2012]; several benzoquinones spontaneously react with glutathione to form glutathionyl-hydroquinones via Michael addition. The enzyme reduces the glutathionyl-hydroquinones to the corresponding hydroquinones. The spontaneous and enzymatic reactions lead to the reduction of benzoquinones to hydroquinones with the concomitant oxidation of glutathione to glutathione disulfide. The enzyme does not use glutathionyl-benzoquinones or other thiol-hydroquinones, for example, S-cysteinylhydroquinone, as substrates. Hydrophobic, bulky substrates, such as glutathionyl-menadiol, are preferred [Lam 2012]; glutathione + 2-(glutathione-S-yl)-menadione -> glutathione disulfide + menadione [Schwartz 2016]
KM in Saccharomyces cerevisiae: 0.0067 mM for 2-(glutathione-S-yl)-menadiol (pH 8.0, 23°C) [Lam 2012]; 0.012 mM for 2-(glutathione-S-yl)-hydroxy-p-hydroquinone (pH 8.0, 23°C) [Lam 2012]; 0.15 mM for 2-(glutathione-S-yl)-methyl-p-hydroquinone (pH 8.0, 23°C) [Lam 2012]; 0.35 mM for glutathione (pH 8.0, 23°C) [Lam 2012]; 0.37 mM for 2-(glutathione-S-yl)-hydroquinone (pH 8.0, 23°C) [Lam 2012]
kcat in Saccharomyces cerevisiae: 7.1 s-1 for 2-(glutathione-S-yl)-hydroxy-p-hydroquinone (pH 8.0, 23°C) [Lam 2012]; 7.5 s-1 for glutathione (pH 8.0, 23°C) [Lam 2012]; 8.4 s-1 for 2-(glutathione-S-yl)-methyl-p-hydroquinone (pH 8.0, 23°C) [Lam 2012]; 13 s-1 for 2-(glutathione-S-yl)-hydroquinone (pH 8.0, 23°C) [Lam 2012]; 14 s-1 for 2-(glutathione-S-yl)-menadiol (pH 8.0, 23°C) [Lam 2012]
kcat/KM in Saccharomyces cerevisiae: 21 mM-1 s-1 for glutathione (pH 8.0, 23°C) [Lam 2012]; 35 mM-1 s-1 for 2-(glutathione-S-yl)-hydroquinone (pH 8.0, 23°C) [Lam 2012]; 56 mM-1 s-1 for 2-(glutathione-S-yl)-methyl-p-hydroquinone (pH 8.0, 23°C) [Lam 2012]; 590 mM-1 s-1 for 2-(glutathione-S-yl)-hydroxy-p-hydroquinone (pH 8.0, 23°C) [Lam 2012]; 2100 mM-1 s-1 for 2-(glutathione-S-yl)-menadiol (pH 8.0, 23°C) [Lam 2012]
Crystal structure in Saccharomyces cerevisiae: isoform ECM4 shows extensions including a huge loop which contributes to the quaternary assembly. Soaking of ECM4 crystals with glutathionyl-menadione results in a structure where glutathione forms a mixed disulfide bond with the cysteine 46. Residues H345 and H350, F228, Y224 and W48 could play crucial roles in binding of glutathionyl-(hydro)quinones, and in assisting C46 during catalysis [Schwartz 2016]
Names used in Saccharomyces cerevisiae: ECM4 [Lam 2012, Schwartz 2016]

Protein in Cupriavidus necator: studied in [Lam 2012]
Substrates and products in Cupriavidus necator: glutathione + 2-(glutathione-S-yl)-hydroquinone -> glutathione disulfide + hydroquinone [Lam 2012]; glutathione + 2-(glutathione-S-yl)-hydroxy-p-hydroquinone -> glutathione disulfide + hydroxy-p-hydroquinone [Lam 2012]; glutathione + 2-(glutathione-S-yl)-menadiol -> glutathione disulfide + menadiol [Lam 2012]; glutathione + 2-(glutathione-S-yl)-methyl-p-hydroquinone -> glutathione disulfide + methyl-p-hydroquinone [Lam 2012]; several benzoquinones spontaneously react with glutathione to form glutathionyl-hydroquinones via Michael addition. The enzyme reduces the glutathionyl-hydroquinones to the corresponding hydroquinones. The spontaneous and enzymatic reactions lead to the reduction of benzoquinones to hydroquinones with the concomitant oxidation of glutathione to glutathione disulfide. The enzyme does not use glutathionyl-benzoquinones or other thiol-hydroquinones, for example, S-cysteinylhydroquinone, as substrates. Hydrophobic, bulky substrates, such as glutathionyl-menadiol, are preferred [Lam 2012]
KM in Cupriavidus necator: 0.017 mM for 2-(glutathione-S-yl)-menadiol (pH 8.0, 23°C) [Lam 2012]; 0.034 mM for 2-(glutathione-S-yl)-hydroxy-p-hydroquinone (pH 8.0, 23°C) [Lam 2012]; 0.19 mM for 2-(glutathione-S-yl)-methyl-p-hydroquinone (pH 8.0, 23°C) [Lam 2012]; 0.24 mM for 2-(glutathione-S-yl)-hydroquinone (pH 8.0, 23°C) [Lam 2012]; 0.88 mM for glutathione (pH 8.0, 23°C) [Lam 2012]
kcat in Cupriavidus necator: 4.4 s-1 for 2-(glutathione-S-yl)-hydroxy-p-hydroquinone (pH 8.0, 23°C) [Lam 2012]; 13 s-1 for 2-(glutathione-S-yl)-menadiol (pH 8.0, 23°C) [Lam 2012]; 22 s-1 for 2-(glutathione-S-yl)-hydroquinone (pH 8.0, 23°C) [Lam 2012]; 31 s-1 for 2-(glutathione-S-yl)-methyl-p-hydroquinone (pH 8.0, 23°C) [Lam 2012]; 37 s-1 for glutathione (pH 8.0, 23°C) [Lam 2012]
kcat/KM in Cupriavidus necator: 42 mM-1 s-1 for glutathione (pH 8.0, 23°C) [Lam 2012]; 91 mM-1 s-1 for 2-(glutathione-S-yl)-hydroquinone (pH 8.0, 23°C) [Lam 2012]; 130 mM-1 s-1 for 2-(glutathione-S-yl)-hydroxy-p-hydroquinone (pH 8.0, 23°C) [Lam 2012]; 160 mM-1 s-1 for 2-(glutathione-S-yl)-methyl-p-hydroquinone (pH 8.0, 23°C) [Lam 2012]; 760 mM-1 s-1 for 2-(glutathione-S-yl)-menadiol (pH 8.0, 23°C) [Lam 2012]
Names used in Cupriavidus necator: yqjG [Lam 2012]

Protein in Cupriavidus necator JMP 134-1: studied in [Lam 2012]
Substrates and products in Cupriavidus necator JMP 134-1: glutathione + 2-(glutathione-S-yl)-hydroquinone -> glutathione disulfide + hydroquinone [Lam 2012]; glutathione + 2-(glutathione-S-yl)-hydroxy-p-hydroquinone -> glutathione disulfide + hydroxy-p-hydroquinone [Lam 2012]; glutathione + 2-(glutathione-S-yl)-menadiol -> glutathione disulfide + menadiol [Lam 2012]; glutathione + 2-(glutathione-S-yl)-methyl-p-hydroquinone -> glutathione disulfide + methyl-p-hydroquinone [Lam 2012]; several benzoquinones spontaneously react with glutathione to form glutathionyl-hydroquinones via Michael addition. The enzyme reduces the glutathionyl-hydroquinones to the corresponding hydroquinones. The spontaneous and enzymatic reactions lead to the reduction of benzoquinones to hydroquinones with the concomitant oxidation of glutathione to glutathione disulfide. The enzyme does not use glutathionyl-benzoquinones or other thiol-hydroquinones, for example, S-cysteinylhydroquinone, as substrates. Hydrophobic, bulky substrates, such as glutathionyl-menadiol, are preferred [Lam 2012]

Protein in Sphingobium chlorophenolicum ATCC 29327: studied in [Lam 2012]
Substrates and products in Sphingobium chlorophenolicum ATCC 29327: glutathione + 2-(glutathione-S-yl)-hydroquinone -> glutathione disulfide + hydroquinone [Lam 2012]; glutathione + 2-(glutathione-S-yl)-hydroxy-p-hydroquinone -> glutathione disulfide + hydroxy-p-hydroquinone [Lam 2012]; glutathione + 2-(glutathione-S-yl)-menadiol -> glutathione disulfide + menadione [Lam 2012]; glutathione + 2-(glutathione-S-yl)-methyl-p-hydroquinone -> glutathione disulfide + methyl-p-hydroquinone [Lam 2012]; several benzoquinones spontaneously react with glutathione to form glutathionyl-hydroquinones via Michael addition. The enzyme reduces the glutathionyl-hydroquinones to the corresponding hydroquinones. The spontaneous and enzymatic reactions lead to the reduction of benzoquinones to hydroquinones with the concomitant oxidation of glutathione to glutathione disulfide. The enzyme does not use glutathionyl-benzoquinones or other thiol-hydroquinones, for example, S-cysteinylhydroquinone, as substrates. Hydrophobic, bulky substrates, such as glutathionyl-menadiol, are preferred [Lam 2012]

Protein in Natrialba magadii ATCC 43099 / Natrialba magadii CCM 3739 / Natrialba magadii CIP 104546 / Natrialba magadii DSM 3394 / Natrialba magadii IAM 13178 / Natrialba magadii JCM 8861 / Natrialba magadii MS3 / Natrialba magadii NBRC 102185 / Natrialba magadii NCIMB 2190: Nmag_1170 (D3SS28) [Di Matteo 2019]
Natural substrates and products in Natrialba magadii ATCC 43099 / Natrialba magadii CCM 3739 / Natrialba magadii CIP 104546 / Natrialba magadii DSM 3394 / Natrialba magadii IAM 13178 / Natrialba magadii JCM 8861 / Natrialba magadii MS3 / Natrialba magadii NBRC 102185 / Natrialba magadii NCIMB 2190: gamma-glutamylcysteine + 2-(glutathione-S-yl)-hydroquinone -> gamma-glutamylcysteine glutahione disulfide + hydroquinone [Di Matteo 2019]; glutathione + 2-(glutathione-S-yl)-hydroquinone -> glutathione disulfide + hydroquinone [Di Matteo 2019]
Substrates and products in Natrialba magadii ATCC 43099 / Natrialba magadii CCM 3739 / Natrialba magadii CIP 104546 / Natrialba magadii DSM 3394 / Natrialba magadii IAM 13178 / Natrialba magadii JCM 8861 / Natrialba magadii MS3 / Natrialba magadii NBRC 102185 / Natrialba magadii NCIMB 2190: 1,4-benzoquinone + 2-(glutathione-S-yl)-hydroquinone -> ? [Di Matteo 2019]; gamma-glutamylcysteine + 1-chloro-2,4-dinitrobenzene -> ? [Di Matteo 2019]; the enzyme shows preference for gamma-glutamyl-cysteine over glutathione as a reducing thiol. The main activity of Xi class GSTs is thought to be the S-glutathionyl-hydroquinone thiol-dependent reduction, which is monitored using benzoquinone as a model substrate [Di Matteo 2019]

Protein in Sphingobium chlorophenolicum ATCC 39723: studied in [Huang 2008]
Substrates and products in Sphingobium chlorophenolicum ATCC 39723: glutathione + 2-(glutathione-S-yl)-hydroquinone -> glutathione disulfide + hydroquinone [Huang 2008]; glutathione + 2-(glutathione-S-yl)-trichloro-p-hydroquinone -> glutathione disulfide + trichloro-p-hydroquinone [Huang 2008]; glutathione + 3-(glutathione-S-yl)-2,6-dichloro-p-hydroquinone -> glutathione disulfide + 2,6-dichloro-p-hydroquinone [Huang 2008]

References:
[Xun 2010] Xun, L.; Belchik, S.M.; Xun, R.; Huang, Y.; Zhou, H.; Sanchez, E.; Kang, C.; Board, P.G. S-Glutathionyl-(chloro)hydroquinone reductases: a novel class of glutathione transferases (2010), Biochem. J., 428, 419-427.
[Lam 2012] Lam, L.; Zhang, Z.; Board, P.; Xun, L. Reduction of benzoquinones to hydroquinones via spontaneous reaction with glutathione and enzymatic reaction by S-glutathionyl-hydroquinone reductases (2012), Biochemistry, 51, 5014-5021.
[Lallement 2015] Lallement, P.; Meux, E.; Gualberto, J.; Dumarcay, S.; Favier, F.; Didierjean, C.; Saul, F.; Haouz, A.; Morel-Rouhier, M.; Gelhaye, E.; Rouhier, N.; Hecker, A. Glutathionyl-hydroquinone reductases from poplar are plastidial proteins that deglutathionylate both reduced and oxidized glutathionylated quinones (2015), FEBS Lett., 589, 37-44.
[Huang 2008] Huang, Y.; Xun, R.; Chen, G.; Xun, L. Maintenance role of a glutathionyl-hydroquinone lyase (PcpF) in pentachlorophenol degradation by Sphingobium chlorophenolicum ATCC 39723 (2008), J. Bacteriol., 190, 7595-7600.
[Green 2012] Green, A.R.; Hayes, R.P.; Xun, L.; Kang, C. Structural understanding of the glutathione-dependent reduction mechanism of glutathionyl-hydroquinone reductases (2012), J. Biol. Chem., 287, 35838-35848.
[Schwartz 2016] Schwartz, M.; Didierjean, C.; Hecker, A.; Girardet, J.M.; Morel-Rouhier, M.; Gelhaye, E.; Favier, F. Crystal structure of Saccharomyces cerevisiae ECM4, a Xi-class glutathione transferase that reacts with glutathionyl-(hydro)quinones (2016), PLoS ONE, 11, e0164678.
[Di Matteo 2019] Di Matteo, A.; Federici, L.; Masulli, M.; Carletti, E.; Santorelli, D.; Cassidy, J.; Paradisi, F.; Di Ilio, C.; Allocati, N. Structural characterization of the Xi class glutathione transferase from the haloalkaliphilic archaeon Natrialba magadii (2019), Front. Microbiol., 10, 9 .